SB 203580
Xenopus laevis, Comparative Toxicogenomics Database, MeSH C093642

SB 203580 results in decreased phosphorylation of protein:
- EIF4E (PMID 10477262)

Interactions in context:
- SB 203580 inhibits the reaction [Anisomycin promotes the reaction [EIF4E protein binds to EIF4G1.S protein]] (PMID 10477262)
- SB 203580 inhibits the reaction [Anisomycin results in increased phosphorylation of EIF4E protein] (PMID 10477262)
- SB 203580 inhibits the reaction [arsenite promotes the reaction [EIF4E protein binds to EIF4G1.S protein]] (PMID 10477262)
- SB 203580 inhibits the reaction [arsenite results in increased phosphorylation of EIF4E protein] (PMID 10477262)
